apoptotic dna-fragmentation and tissue homeostasis
Signed pathway graph from BioCarta. Organism: Homo sapiens.

- DFFB activates or gives rise to (+) DFFB
- DFFB promotes (+) degradation (process)
- CASP3 promotes (+) degradation (process)
- CASP7 promotes (+) degradation (process)
- ENDOG activates or gives rise to (+) ENDOG
- ENDOG promotes (+) DNA fragmentation during apoptosis (process)
- GZMB promotes (+) degradation (process)
- ICAD/CAD promotes (+) degradation (process)
- Topo II/HMG1/HMG2/Histone H1/CAD is a complex of Topo II/HMG1/HMG2/Histone H1, DFFB
- Topo II/HMG1/HMG2/Histone H1/CAD promotes (+) DNA fragmentation during apoptosis (process)

Genes (6): CAD, CASP3, CASP7, DFFB, ENDOG, GZMB